Phosphatidylglycerol (hexadecanoyl, methylstearoyl) (cpd16009) in ModelSEED biochemistry

formula C41H80O10P, charge -1, mass 763.0

BiGG pg160190

Formed in:
- H2O + Phosphatidylglycerophosphate (hexadecanoyl, tuberculostearoyl, C16:0, C19:0) <=> Phosphate + H+ + Phosphatidylglycerol (hexadecanoyl, methylstearoyl) (rxn10676)
Consumed in:
- 2 Phosphatidylglycerol (hexadecanoyl, methylstearoyl) <=> Glycerol + cardiolipin (dihexadecanoyl, dimethylstearoyl) (rxn10678)